MNXR201081: reaction in the MetaNetX namespace

Reaction: L-seryl-[protein] (MNXM1091328) + tetradecanoyl-CoA (MNXM1104283) = O-tetradecanoyl-L-seryl-[protein] (MNXM1563271) + CoA (MNXM727276)
Not balanced or not checked.
Compounds:
- L-seryl-[protein] (MNXM1091328; rheaG:9863)
- tetradecanoyl-CoA (MNXM1104283; chebi:57385), C35H58N7O17P3S, charge -4, SMILES CCCCCCCCCCCCCC(=O)SCCNC(=O)CCNC(=O)[C@H](O)C(C)(C)COP(=O)([O-])OP(=O)([O-])OC[C@H]1O[C@@H](N2C=NC3=C2N=CN=C3N)[C@H](O)[C@@H]1OP(=O)([O-])[O-]
- O-tetradecanoyl-L-seryl-[protein] (MNXM1563271; rheaG:17467)
- CoA (MNXM727276; chebi:57287), C21H32N7O16P3S, charge -4, SMILES CC(C)(COP(=O)([O-])OP(=O)([O-])OC[C@H]1O[C@@H](N2C=NC3=C2N=CN=C3N)[C@H](O)[C@@H]1OP(=O)([O-])[O-])[C@@H](O)C(=O)NCCC(=O)NCCS

The same reaction in each source database:
- Rhea 68300: L-seryl-[protein] + tetradecanoyl-CoA = O-tetradecanoyl-L-seryl-[protein] + CoA
